C2b-C3b:*-*:N2b+R-N3a+R; N2b-N3a:O1b-*:C2b-C3b
KEGG reaction class RC00791 (atom-type changes at the reaction centre, the different atoms and the matched atoms)

Substrate-product pairs:
* Nitrile / Aliphatic aldoxime

Reactions:
* Aliphatic aldoxime <=> Aliphatic nitrile + H2O (R02827)

Orthologs:
* aliphatic aldoxime dehydratase [EC:4.8.1.2] (K13028)
